3-(6-methoxypyridin-3-yl)-3-(2-oxo-3-(3-(5,6,7,8-tetrahydro(1,8)naphthyridin-2-yl)propyl)imidazolidin-1-yl)propionic acid
Rattus norvegicus, Comparative Toxicogenomics Database, MeSH C478626

Effects on cell and tissue processes:
- 3-(6-methoxypyridin-3-yl)-3-(2-oxo-3-(3-(5,6,7,8-tetrahydro(1,8)naphthyridin-2-yl)propyl)imidazolidin-1-yl)propionic acid results in increased bone mineralization, in Femur (PMID 14561098)
